Curated chemical-gene interactions, Comparative Toxicogenomics Database
Organism: Homo sapiens

Effects on cell and tissue processes:
- [[Melatonin co-treated with ortho-topolin riboside] affects carbohydrate metabolic process] which results in decreased abundance of the compound, in A549 Cells (PMID 38325522)
- [[Melatonin co-treated with ortho-topolin riboside] affects carbohydrate metabolic process] which results in decreased abundance of the compound, in Lung, Cell Line, Tumor (PMID 38325522)
- [ortho-topolin riboside affects carbohydrate metabolic process] which results in decreased abundance of the compound, in A549 Cells (PMID 38325522)
- [ortho-topolin riboside affects carbohydrate metabolic process] which results in decreased abundance of the compound, in Lung, Cell Line, Tumor (PMID 38325522)
- [sodium arsenite affects carbohydrate metabolic process] which results in decreased abundance of the compound, in Hep G2 Cells (PMID 38734222)

Compound: glyceric acid (MeSH C042971)
